MNXR96537: Phosphatidylinositol synthase (Homo sapiens, C18:1,C18:1)

Reaction: CMP (MNXM1103302) + Phosphatidylinositol (homo sapiens, C18:1, C18:1) (MNXM147262) = myo-inositol (MNXM1105941) + CDP diacylglycerol (homo sapiens, C18:1, C18:1) (MNXM148148)
Not balanced or not checked.
Compounds:
- CMP (MNXM1103302; chebi:60377), C9H12N3O8P, charge -2, SMILES NC1=NC(=O)N([C@@H]2O[C@H](COP(=O)([O-])[O-])[C@@H](O)[C@H]2O)C=C1
- Phosphatidylinositol (homo sapiens, C18:1, C18:1) (MNXM147262; biggM:pail_hs_18_1_18_1)
- myo-inositol (MNXM1105941; chebi:17268), C6H12O6, charge 0, SMILES O[C@H]1[C@H](O)[C@@H](O)[C@H](O)[C@@H](O)[C@H]1O
- CDP diacylglycerol (homo sapiens, C18:1, C18:1) (MNXM148148; biggM:cdpdag_hs_18_1_18_1)

The same reaction in each source database:
- BiGG CDIPTr_18_1_18_1 (Phosphatidylinositol synthase (Homo sapiens, C18:1,C18:1)): CMP C9H12N3O8P + H+ + Phosphatidylinositol (homo sapiens, C18:1, C18:1) = Myo-Inositol + CDP diacylglycerol (homo sapiens, C18:1, C18:1)
